# S0-S2a:C1a-*:C1b+C1b-C1b+C1b (part 1 of 2)
KEGG reaction class RC00003 (atom-type changes at the reaction centre, the different atoms and the matched atoms)

[Substrate-product pairs]
- S-Adenosyl-L-methionine / S-Adenosyl-L-homocysteine

[Reactions]
- S-Adenosyl-L-methionine + Glycine <=> S-Adenosyl-L-homocysteine + Sarcosine (R00367)
- S-Adenosyl-L-methionine + tRNA containing uridine at position 54 <=> S-Adenosyl-L-homocysteine + tRNA containing ribothymidine at position 54 (R00594)
- S-Adenosyl-L-methionine + tRNA cytosine <=> S-Adenosyl-L-homocysteine + tRNA containing 5-methylcytosine (R00595)
- S-Adenosyl-L-methionine + tRNA adenine <=> S-Adenosyl-L-homocysteine + tRNA containing N1-methyladenine (R00596)
- S-Adenosyl-L-methionine + tRNA guanine <=> S-Adenosyl-L-homocysteine + tRNA containing N1-methylguanine (R00597)
- S-Adenosyl-L-methionine + tRNA guanine <=> S-Adenosyl-L-homocysteine + tRNA containing N2-methylguanine (R00598)
- S-Adenosyl-L-methionine + tRNA adenine <=> S-Adenosyl-L-homocysteine + tRNA containing N6-methyladenine (R00599)
- S-Adenosyl-L-methionine + tRNA guanine <=> S-Adenosyl-L-homocysteine + tRNA containing N7-methylguanine (R00600)
- S-Adenosyl-L-methionine + tRNA containing 5-(aminomethyl)-2-thiouridine <=> S-Adenosyl-L-homocysteine + tRNA containing 5-[(methylamino)methyl]-2-thiouridylate (R00601)
- S-Adenosyl-L-methionine + L-Methionine <=> S-Adenosyl-L-homocysteine + S-Methyl-L-methionine (R00649)
- S-Adenosyl-L-methionine + L-Homocysteine <=> S-Adenosyl-L-homocysteine + L-Methionine (R00650)
- S-Adenosyl-L-methionine + L-Tryptophan <=> S-Adenosyl-L-homocysteine + Abrine (R00683)
- S-Adenosyl-L-methionine + Catechol <=> S-Adenosyl-L-homocysteine + o-Methoxyphenol (R00827)
- S-Adenosyl-L-methionine + Anthranilate <=> S-Adenosyl-L-homocysteine + N-Methylanthranilate (R00984)
- S-Adenosyl-L-methionine + Putrescine <=> S-Adenosyl-L-homocysteine + N-Methylputrescine (R01153)
- L-Histidine + S-Adenosyl-L-methionine <=> N(pi)-Methyl-L-histidine + S-Adenosyl-L-homocysteine (R01159)
- L-Histidine + 3 S-Adenosyl-L-methionine + H+ <=> Hercynine + 3 S-Adenosyl-L-homocysteine (R01169)
- S-Adenosyl-L-methionine + myo-Inositol <=> S-Adenosyl-L-homocysteine + D-Bornesitol (R01188)
- S-Adenosyl-L-methionine + myo-Inositol <=> S-Adenosyl-L-homocysteine + L-Bornesitol (R01189)
- S-Adenosyl-L-methionine + myo-Inositol <=> S-Adenosyl-L-homocysteine + 4-O-Methyl-myo-inositol (R01190)
- Thiol + S-Adenosyl-L-methionine <=> Methyl thioether + S-Adenosyl-L-homocysteine (R01235)
- S-Adenosyl-L-methionine + Phenol <=> S-Adenosyl-L-homocysteine + Anisole (R01239)
- S-Adenosyl-L-methionine + Nicotinamide + H+ <=> S-Adenosyl-L-homocysteine + 1-Methylnicotinamide (R01269)
- S-Adenosyl-L-methionine + Phosphatidyl-N-dimethylethanolamine <=> S-Adenosyl-L-homocysteine + Phosphatidylcholine (R01320)
- S-Adenosyl-L-methionine + Fatty acid <=> S-Adenosyl-L-homocysteine + Fatty acid methyl ester (R01349)
- S-Adenosyl-L-methionine + Nicotinate <=> S-Adenosyl-L-homocysteine + N-Methylnicotinate (R01721)
- S-Adenosyl-L-methionine + Guanidinoacetate <=> S-Adenosyl-L-homocysteine + Creatine (R01883)
- S-Adenosyl-L-methionine + Caffeoyl-CoA <=> S-Adenosyl-L-homocysteine + Feruloyl-CoA (R01942)
- S-Adenosyl-L-methionine + Indolepyruvate <=> S-Adenosyl-L-homocysteine + (R)-3-(Indol-3-yl)-2-oxobutyrate (R01972)
- S-Adenosyl-L-methionine + Indolepyruvate <=> S-Adenosyl-L-homocysteine + 3-Methylindolepyruvate (R01973)
- S-Adenosyl-L-methionine + Ethanolamine phosphate <=> S-Adenosyl-L-homocysteine + N-Methylethanolamine phosphate (R02037)
- S-Adenosyl-L-methionine + Phosphatidylethanolamine <=> S-Adenosyl-L-homocysteine + Phosphatidyl-N-methylethanolamine (R02056)
- S-Adenosyl-L-methionine + Carnosine <=> S-Adenosyl-L-homocysteine + beta-Alanyl-N(pi)-methyl-L-histidine (R02144)
- S-Adenosyl-L-methionine + Histamine <=> S-Adenosyl-L-homocysteine + N-Methylhistamine (R02155)
- S-Adenosyl-L-methionine + Quercetin <=> S-Adenosyl-L-homocysteine + 3-O-Methylquercetin (R02157)
- S-Adenosyl-L-methionine + Tryptamine <=> S-Adenosyl-L-homocysteine + N-Methyltryptamine (R02174)
- S-Adenosyl-L-methionine + 5-Hydroxyferulic acid <=> S-Adenosyl-L-homocysteine + Sinapate (R02379)
- S-Adenosyl-L-methionine + Tyramine <=> S-Adenosyl-L-homocysteine + N-Methyltyramine (R02384)
- S-Adenosyl-L-methionine + L-Noradrenaline <=> S-Adenosyl-L-homocysteine + L-Adrenaline (R02533)
- S-Adenosyl-L-methionine + L-Noradrenaline <=> S-Adenosyl-L-homocysteine + L-Normetanephrine (R02534)
- S-Adenosyl-L-methionine + Dimethyl sulfide <=> S-Adenosyl-L-homocysteine + Trimethylsulfonium (R02572)
- S-Adenosyl-L-methionine + Protein glutamate <=> S-Adenosyl-L-homocysteine + Protein glutamate methyl ester (R02623)
- S-Adenosyl-L-methionine + Protein histidine <=> S-Adenosyl-L-homocysteine + Protein N(tau)-methyl-L-histidine (R02627)
- S-Adenosyl-L-methionine + 3-Hydroxyanthranilate <=> S-Adenosyl-L-homocysteine + 3-Hydroxy-4-methylanthranilate (R02667)
- 3-Hydroxyanthranilate + S-Adenosyl-L-methionine <=> 3-Methoxyanthranilate + S-Adenosyl-L-homocysteine (R02671)
- S-Adenosyl-L-methionine + Amine <=> S-Adenosyl-L-homocysteine + Methylated amine (R02808)
- S-Adenosyl-L-methionine + Macrocin <=> S-Adenosyl-L-homocysteine + Tylosin (R02858)
- S-Adenosyl-L-methionine + Demethylmacrocin <=> S-Adenosyl-L-homocysteine + Macrocin (R02859)
- S-Adenosyl-L-methionine + Pyridine <=> S-Adenosyl-L-homocysteine + N-Methylpyridinium (R02862)
- S-Adenosyl-L-methionine + Bergaptol <=> S-Adenosyl-L-homocysteine + Bergapten (R02882)
- S-Adenosyl-L-methionine + Serotonin <=> S-Adenosyl-L-homocysteine + N-Methylserotonin (R02910)
- S-Adenosyl-L-methionine + tRNA guanine <=> S-Adenosyl-L-homocysteine + tRNA containing 2'-O-methylguanosine (R02917)
- S-Adenosyl-L-methionine + L-Adrenaline <=> S-Adenosyl-L-homocysteine + L-Metanephrine (R02920)
- S-Adenosyl-L-methionine + Genistein <=> S-Adenosyl-L-homocysteine + Biochanin A (R02931)
- S-Adenosyl-L-methionine + DNA adenine <=> S-Adenosyl-L-homocysteine + DNA 6-methylaminopurine (R02961)
- S-Adenosyl-L-methionine + Xanthotoxol <=> S-Adenosyl-L-homocysteine + Xanthotoxin (R02982)
- S-Adenosyl-L-methionine + DNA cytosine <=> S-Adenosyl-L-homocysteine + DNA N4-methylcytosine (R03003)
- S-Adenosyl-L-methionine + Sterigmatocystin <=> S-Adenosyl-L-homocysteine + O-Methylsterigmatocystin (R03111)
- S-Adenosyl-L-methionine + 6-Demethylsterigmatocystin <=> S-Adenosyl-L-homocysteine + Sterigmatocystin (R03112)
- S-Adenosyl-L-methionine + N-Acetylserotonin <=> S-Adenosyl-L-homocysteine + Melatonin (R03130)
- 2 S-Adenosyl-L-methionine + Uroporphyrinogen III <=> 2 S-Adenosyl-L-homocysteine + Precorrin 2 (R03194)
- S-Adenosyl-L-methionine + 11-O-Demethyl-17-O-deacetylvindoline <=> S-Adenosyl-L-homocysteine + Deacetylvindoline (R03229)
- S-Adenosyl-L-methionine + 3,4-Dihydroxyphenylacetate <=> S-Adenosyl-L-homocysteine + Homovanillate (R03304)
- S-Adenosyl-L-methionine + Caffeate <=> S-Adenosyl-L-homocysteine + Ferulate (R03366)
- S-Adenosyl-L-methionine + Phospholipid olefinic fatty acid <=> S-Adenosyl-L-homocysteine + Phospholipid methylene fatty acid (R03410)
- S-Adenosyl-L-methionine + Phospholipid olefinic fatty acid <=> S-Adenosyl-L-homocysteine + Phospholipid cyclopropane fatty acid (R03411)
- S-Adenosyl-L-methionine + Phosphatidyl-N-methylethanolamine <=> S-Adenosyl-L-homocysteine + Phosphatidyl-N-dimethylethanolamine (R03424)
- S-Adenosyl-L-methionine + 3,7-Di-O-methylquercetin <=> S-Adenosyl-L-homocysteine + 3,7,4'-Tri-O-methylquercetin (R03456)
- S-Adenosyl-L-methionine + Loganate <=> S-Adenosyl-L-homocysteine + Loganin (R03554)
- S-Adenosyl-L-methionine + Apigenin <=> S-Adenosyl-L-homocysteine + Acacetin (R03571)
- S-Adenosyl-L-methionine + Luteolin <=> S-Adenosyl-L-homocysteine + Chrysoeriol (R03587)
- S-Adenosyl-L-methionine + Licodione <=> S-Adenosyl-L-homocysteine + 2'-O-Methyllicodione (R03623)
- S-Adenosyl-L-methionine + O-Demethylpuromycin <=> S-Adenosyl-L-homocysteine + Puromycin (R03633)
- S-Adenosyl-L-methionine + Thiopurine <=> S-Adenosyl-L-homocysteine + 6-Methylmercaptopurine (R03701)
- S-Adenosyl-L-methionine + Columbamine <=> S-Adenosyl-L-homocysteine + Palmatine (R03721)
- Desmosterol + S-Adenosyl-L-methionine <=> 24-Methylenecholesterol + S-Adenosyl-L-homocysteine (R03725)
- S-Adenosyl-L-methionine + Isoorientin <=> S-Adenosyl-L-homocysteine + Isoscoparine (R03731)
- S-Adenosyl-L-methionine + 2-Iodophenol <=> S-Adenosyl-L-homocysteine + 2-Iodophenol methyl ether (R03746)
- S-Adenosyl-L-methionine + m7G(5')pppAm-mRNA <=> S-Adenosyl-L-homocysteine + m7G(5')pppm6Am-mRNA (R03788)
- S-Adenosyl-L-methionine + G(5')pppPur-mRNA + H+ <=> S-Adenosyl-L-homocysteine + m7G(5')pppR-mRNA (R03805)
- S-Adenosyl-L-methionine + 3'-Hydroxy-N-methyl-(S)-coclaurine <=> S-Adenosyl-L-homocysteine + (S)-Reticuline + H+ (R03832)
- S-Adenosyl-L-methionine + (S)-Scoulerine <=> S-Adenosyl-L-homocysteine + Isocorypalmine (R03835)
- Protein lysine + S-Adenosyl-L-methionine <=> Protein N6-methyl-L-lysine + S-Adenosyl-L-homocysteine (R03875)
- S-Adenosyl-L-methionine + m7G(5')pppR-mRNA <=> S-Adenosyl-L-homocysteine + m7G(5')pppRm-mRNA (R03922)
- S-Adenosyl-L-methionine + 6-Hydroxymellein <=> S-Adenosyl-L-homocysteine + 6-Methoxymellein (R03934)
- S-Adenosyl-L-methionine + Histone-L-lysine <=> S-Adenosyl-L-homocysteine + Histone N6-methyl-L-lysine (R03938)
- N-Methyltyramine + S-Adenosyl-L-methionine <=> Hordenine + S-Adenosyl-L-homocysteine (R03943)
- S-Adenosyl-L-methionine + Precorrin 2 <=> S-Adenosyl-L-homocysteine + Precorrin 3A + H+ (R03948)
- 2 S-Adenosyl-L-methionine + Uroporphyrin III <=> 2 S-Adenosyl-L-homocysteine + Sirohydrochlorin (R03950)
- Xanthurenic acid + S-Adenosyl-L-methionine <=> 8-Methoxykynurenate + S-Adenosyl-L-homocysteine (R03955)
- S-Adenosyl-L-methionine + 16-Methoxy-2,3-dihydro-3-hydroxytabersonine <=> S-Adenosyl-L-homocysteine + Desacetoxyvindoline (R04013)
- S-Adenosyl-L-methionine + Phenylethanolamine <=> S-Adenosyl-L-homocysteine + N-Methylphenylethanolamine (R04033)
- S-Adenosyl-L-methionine + Calmodulin L-lysine <=> S-Adenosyl-L-homocysteine + Calmodulin N6-methyl-L-lysine (R04062)
- S-Adenosyl-L-methionine + Isocorypalmine <=> S-Adenosyl-L-homocysteine + Tetrahydropalmatine (R04077)
- S-Adenosyl-L-methionine + Cytochrome c L-lysine <=> S-Adenosyl-L-homocysteine + Cytochrome c N6-methyl-L-lysine (R04145)
- S-Adenosyl-L-methionine + (E)-2-Methylpropanal oxime <=> S-Adenosyl-L-homocysteine + 2-Methylpropanal O-methyloxime (R04169)
- S-Adenosyl-L-methionine + Protein L-isoaspartate <=> S-Adenosyl-L-homocysteine + Protein L-isoaspartate methyl ester (R04190)
- S-Adenosyl-L-methionine + Magnesium protoporphyrin <=> S-Adenosyl-L-homocysteine + Magnesium protoporphyrin monomethyl ester (R04237)
- S-Adenosyl-L-methionine + Dopamine <=> S-Adenosyl-L-homocysteine + 3-Methoxytyramine (R04301)
- S-Adenosyl-L-methionine + Glucuronoxylan D-glucuronate <=> S-Adenosyl-L-homocysteine + Glucuronoxylan 4-O-methyl-D-glucuronate (R04332)
- S-Adenosyl-L-methionine + 1,4-alpha-D-Glucooligosaccharide <=> S-Adenosyl-L-homocysteine + Oligosaccharide containing 6-methyl-D-glucose units (R04396)
- S-Adenosyl-L-methionine + Gossypetin <=> S-Adenosyl-L-homocysteine + Corniculatusin (R04398)
- S-Adenosyl-L-methionine + N-Benzoyl-4-hydroxyanthranilate <=> S-Adenosyl-L-homocysteine + N-Benzoyl-4-methoxyanthranilate (R04421)
- S-Adenosyl-L-methionine + Zymosterol <=> S-Adenosyl-L-homocysteine + Fecosterol (R04427)
- S-Adenosyl-L-methionine + N,N-Dimethylhistidine <=> S-Adenosyl-L-homocysteine + Hercynine (R04436)
- S-Adenosyl-L-methionine + Peptide 2-(3-carboxy-3-aminopropyl)-L-histidine <=> S-Adenosyl-L-homocysteine + Peptide 2-[3-carboxy-3-(methylammonio)propyl]-L-histidine (R04481)
- S-Adenosyl-L-methionine + Protein C-terminal S-farnesyl-L-cysteine <=> S-Adenosyl-L-homocysteine + Protein C-terminal S-farnesyl-L-cysteine methyl ester (R04496)
- S-Adenosyl-L-methionine + Tomentin <=> S-Adenosyl-L-homocysteine + Chrysosplenol D + H+ (R04505)
- Stylopine + S-Adenosyl-L-methionine <=> (S)-cis-N-Methylstylopine + S-Adenosyl-L-homocysteine (R04691)
- S-Adenosyl-L-methionine + (S)-Coclaurine <=> S-Adenosyl-L-homocysteine + (S)-N-Methylcoclaurine + H+ (R04692)
- S-Adenosyl-L-methionine + 12-Hydroxydihydrochelirubine <=> S-Adenosyl-L-homocysteine + Dihydromacarpine + H+ (R04705)
- S-Adenosyl-L-methionine + 10-Hydroxydihydrosanguinarine <=> S-Adenosyl-L-homocysteine + Dihydrochelirubine + H+ (R04707)
- S-Adenosyl-L-methionine + 3-Hexaprenyl-4,5-dihydroxybenzoate <=> S-Adenosyl-L-homocysteine + 3-Hexaprenyl-4-hydroxy-5-methoxybenzoate + H+ (R04711)
- S-Adenosyl-L-methionine + (R,S)-Tetrahydrobenzylisoquinoline <=> S-Adenosyl-L-homocysteine + N-Methyl-(R,S)-tetrahydrobenzylisoquinoline + H+ (R04713)
- S-Adenosyl-L-methionine + 6-O-Methylnorlaudanosoline <=> S-Adenosyl-L-homocysteine + Nororientaline + H+ (R04714)
- S-Adenosyl-L-methionine + Tetrahydropapaveroline <=> S-Adenosyl-L-homocysteine + 6-O-Methylnorlaudanosoline + H+ (R04715)
- S-Adenosyl-L-methionine + (S)-Tetrahydroprotoberberine <=> S-Adenosyl-L-homocysteine + (S)-cis-N-Methyl-7,8,13,14-tetrahydroprotoberberine (R04716)
- S-Adenosyl-L-methionine + [Cytochrome c] methionine <=> S-Adenosyl-L-homocysteine + [Cytochrome c] S-methylmethionine (R04717)
- S-Adenosyl-L-methionine + Histone L-arginine <=> S-Adenosyl-L-homocysteine + Histone N(omega)-methyl-L-arginine (R04718)
- S-Adenosyl-L-methionine + [Myeline basic protein] L-arginine <=> S-Adenosyl-L-homocysteine + [Myeline basic protein] N(omega)-methyl-L-arginine (R04719)
- 2-Hydroxyestrone + S-Adenosyl-L-methionine <=> 2-Methoxyestrone + S-Adenosyl-L-homocysteine (R04762)
- Desmosterol + S-Adenosyl-L-methionine <=> Ergosta-5,7,22,24(28)-tetraen-3beta-ol + S-Adenosyl-L-homocysteine (R04763)
- 2-Hydroxyestradiol + S-Adenosyl-L-methionine <=> 2-Methoxy-17beta-estradiol + S-Adenosyl-L-homocysteine (R04764)
- S-Adenosyl-L-methionine + L-Selenomethionine <=> S-Adenosyl-L-homocysteine + Se-Methylselenomethionine (R04772)
- S-Adenosyl-L-methionine + DNA cytosine <=> S-Adenosyl-L-homocysteine + 5-Methylcytosine in DNA (R04858)
- S-Adenosyl-L-methionine + Protein N6-methyl-L-lysine <=> S-Adenosyl-L-homocysteine + Protein N6,N6-dimethyl-L-lysine (R04866)
- S-Adenosyl-L-methionine + Protein N6,N6-dimethyl-L-lysine <=> S-Adenosyl-L-homocysteine + Protein N6,N6,N6-trimethyl-L-lysine (R04867)
- S-Adenosyl-L-methionine + 3,4-Dihydroxyphenylethyleneglycol <=> S-Adenosyl-L-homocysteine + 3-Methoxy-4-hydroxyphenylethyleneglycol (R04881)
- S-Adenosyl-L-methionine + 3,4-Dihydroxymandelate <=> S-Adenosyl-L-homocysteine + 3-Methoxy-4-hydroxymandelate (R04887)
- S-Adenosyl-L-methionine + 5-Hydroxyindoleacetate <=> S-Adenosyl-L-homocysteine + 5-Methoxyindoleacetate (R04905)
- L-Selenocysteine + S-Adenosyl-L-methionine <=> Se-Methyl-L-selenocysteine + S-Adenosyl-L-homocysteine (R04931)
- 2-Hexaprenyl-6-hydroxyphenol + S-Adenosyl-L-methionine <=> 2-Hexaprenyl-6-methoxyphenol + S-Adenosyl-L-homocysteine (R04981)
- 2-Octaprenyl-6-hydroxyphenol + S-Adenosyl-L-methionine <=> 2-Octaprenyl-6-methoxyphenol + S-Adenosyl-L-homocysteine (R04988)
- S-Adenosyl-L-methionine + Kaempferol <=> S-Adenosyl-L-homocysteine + 3-Methoxyapigenin (R05035)
- 2,5-Diamino-6-(5'-triphosphoryl-3',4'-trihydroxy-2'-oxopentyl)-amino-4-oxopyrimidine + 2 S-Adenosyl-L-methionine <=> 6-(3'-Triphosphoryl-1'-methylglyceryl)-7-methyl-7,8-dihydrobiopterin + 2 S-Adenosyl-L-homocysteine + H2O (R05122)
- S-Adenosyl-L-methionine + (S)-Norcoclaurine <=> S-Adenosyl-L-homocysteine + (S)-Coclaurine (R05123)
- 2 S-Adenosyl-L-methionine + Precorrin 6Y <=> 2 S-Adenosyl-L-homocysteine + Precorrin 8X + CO2 (R05149)
- S-Adenosyl-L-methionine + (R,S)-Norcoclaurine <=> S-Adenosyl-L-homocysteine + (R,S)-Coclaurine (R05162)
- S-Adenosyl-L-methionine + Precorrin 3B <=> S-Adenosyl-L-homocysteine + Precorrin 4 (R05180)
- S-Adenosyl-L-methionine + Precorrin 4 <=> S-Adenosyl-L-homocysteine + Precorrin 5 (R05181)
- 2 S-Adenosyl-L-methionine + 2 [Methionine synthase]-cob(II)alamin + NADPH + H+ <=> 2 [Methionine synthase]-methylcob(III)alamin + 2 S-Adenosyl-L-homocysteine + NADP+ (R05182)
- S-Adenosyl-L-methionine + (S)-Norreticuline <=> S-Adenosyl-L-homocysteine + (S)-Reticuline (R05211)
- S-Adenosyl-L-methionine + (S)-6-O-Methylnorlaudanosoline <=> S-Adenosyl-L-homocysteine + (S)-Norreticuline (R05212)
- S-Adenosyl-L-methionine + (S)-6-O-Methylnorlaudanosoline <=> S-Adenosyl-L-homocysteine + (S)-Nororientaline (R05213)
- S-Adenosyl-L-methionine + (S)-Norlaudanosoline <=> S-Adenosyl-L-homocysteine + (S)-6-O-Methylnorlaudanosoline (R05214)
- S-Adenosyl-L-methionine + (R)-Norreticuline <=> S-Adenosyl-L-homocysteine + (R)-Reticuline (R05216)
- Precorrin 6X + Acetate + S-Adenosyl-L-homocysteine <=> Precorrin 5 + S-Adenosyl-L-methionine + H2O (R05219)
- Cephamycin C + S-Adenosyl-L-homocysteine <=> 7a-Hydroxy-O-carbamoyl-deacetylcephalosporin C + S-Adenosyl-L-methionine (R05303)
- S-Adenosyl-L-methionine + 3-O-Methylquercetin <=> S-Adenosyl-L-homocysteine + 3,7-Di-O-methylquercetin (R05323)
- S-Adenosyl-L-methionine + Erythromycin C <=> S-Adenosyl-L-homocysteine + Erythromycin (R05520)
- S-Adenosyl-L-methionine + Erythromycin D <=> S-Adenosyl-L-homocysteine + Erythromycin B (R05532)
- N-Acetyl-N6,N6,O-tridemethylpuromycin-5'-phosphate + S-Adenosyl-L-methionine <=> N-Acetyl-N6,O-didemethylpuromycin-5'-phosphate + S-Adenosyl-L-homocysteine (R05673)
- N-Acetyl-N6,O-didemethylpuromycin-5'-phosphate + S-Adenosyl-L-methionine <=> N-Acetyl-O-demethylpuromycin-5'-phosphate + S-Adenosyl-L-homocysteine (R05674)
- N-Acetyl-O-demethylpuromycin + S-Adenosyl-L-methionine <=> N-Acetylpuromycin + S-Adenosyl-L-homocysteine (R05676)
- S-Adenosyl-L-methionine + 2,4,6-Trichlorophenol <=> S-Adenosyl-L-homocysteine + 2,4.6-Trichloroanisole (R05754)
- S-Adenosyl-L-methionine + 3'-Demethylstaurosporine <=> S-Adenosyl-L-homocysteine + Staurosporine (R05757)
- S-Adenosyl-L-methionine + (-)-Jasmonic acid <=> S-Adenosyl-L-homocysteine + Methyl jasmonate (R05759)
- S-Adenosyl-L-methionine + Cycloartenol <=> S-Adenosyl-L-homocysteine + (24R)-24-Methylcycloart-25-en-3-beta-ol (R05760)
- S-Adenosyl-L-methionine + trans-Aconitate <=> S-Adenosyl-L-homocysteine + (E)-3-(Methoxycarbonyl)pent-2-enedioate (R05763)
- S-Adenosyl-L-methionine + trans-Aconitate <=> S-Adenosyl-L-homocysteine + (E)-2-(Methoxycarbonylmethyl)butenedioate (R05764)
- S-Adenosyl-L-methionine + 24-Methylenelophenol <=> S-Adenosyl-L-homocysteine + 24-Ethylidenelophenol (R05776)
- Cobalt-sirohydrochlorin + S-Adenosyl-L-methionine <=> Cobalt-factor III + S-Adenosyl-L-homocysteine (R05808)
- Cobalt-precorrin 3 + S-Adenosyl-L-methionine <=> Cobalt-precorrin 4 + S-Adenosyl-L-homocysteine (R05809)
- Cobalt-precorrin 4 + S-Adenosyl-L-methionine <=> Cobalt-precorrin 5A + S-Adenosyl-L-homocysteine (R05810)
- Cobalt-precorrin 5 + S-Adenosyl-L-methionine + H2O <=> Cobalt-precorrin 6 + S-Adenosyl-L-homocysteine + Acetaldehyde (R05811)
- Cobalt-dihydro-precorrin 6 + 2 S-Adenosyl-L-methionine <=> Cobalt-precorrin 8 + 2 S-Adenosyl-L-homocysteine + CO2 (R05813)
- S-Adenosyl-L-methionine + Secologanate <=> S-Adenosyl-L-homocysteine + Secologanin (R05834)
- Norajmaline + S-Adenosyl-L-methionine <=> Ajmaline + S-Adenosyl-L-homocysteine (R05881)
- 16-Hydroxytabersonine + S-Adenosyl-L-methionine <=> 16-Methoxytabersonine + S-Adenosyl-L-homocysteine + H+ (R05885)
- dTDP-3-amino-3,4,6-trideoxy-D-glucose + 2 S-Adenosyl-L-methionine <=> dTDP-D-desosamine + 2 S-Adenosyl-L-homocysteine (R06427)
- dTDP-3-amino-3,6-dideoxy-D-glucose + 2 S-Adenosyl-L-methionine <=> dTDP-D-mycaminose + 2 S-Adenosyl-L-homocysteine + 2 H+ (R06439)
- L-Olivosyl-oleandolide + S-Adenosyl-L-methionine <=> L-Oleandrosyl-oleandolide + S-Adenosyl-L-homocysteine (R06456)
- Avermectin B2a aglycone + S-Adenosyl-L-methionine <=> Avermectin A2a aglycone + S-Adenosyl-L-homocysteine (R06476)
- Avermectin B1a aglycone + S-Adenosyl-L-methionine <=> Avermectin A1a aglycone + S-Adenosyl-L-homocysteine (R06477)
- Avermectin B2b aglycone + S-Adenosyl-L-methionine <=> Avermectin A2b aglycone + S-Adenosyl-L-homocysteine (R06478)
- Avermectin B1b aglycone + S-Adenosyl-L-methionine <=> Avermectin A1b aglycone + S-Adenosyl-L-homocysteine (R06479)
- Daidzein + S-Adenosyl-L-methionine <=> Formononetin + S-Adenosyl-L-homocysteine (R06564)
- Caffeic aldehyde + S-Adenosyl-L-methionine <=> Coniferyl aldehyde + S-Adenosyl-L-homocysteine (R06574)
- Caffeyl alcohol + S-Adenosyl-L-methionine <=> Coniferyl alcohol + S-Adenosyl-L-homocysteine (R06575)
- 5-Hydroxyconiferaldehyde + S-Adenosyl-L-methionine <=> Sinapoyl aldehyde + S-Adenosyl-L-homocysteine (R06576)
- 5-Hydroxyconiferyl alcohol + S-Adenosyl-L-methionine <=> Sinapyl alcohol + S-Adenosyl-L-homocysteine (R06577)
- 5-Hydroxyferuloyl-CoA + S-Adenosyl-L-methionine <=> Sinapoyl-CoA + S-Adenosyl-L-homocysteine (R06578)
- dTDP-3-amino-2,3,6-trideoxy-4-keto-D-glucose + S-Adenosyl-L-methionine <=> dTDP-3-amino-2,3,6-trideoxy-C-methyl-D-erythro-hexopyranos-4-ulose + S-Adenosyl-L-homocysteine (R06627)
- Nogalonate + S-Adenosyl-L-methionine <=> Methyl nogalonate + S-Adenosyl-L-homocysteine (R06675)
- Aklanonate + S-Adenosyl-L-methionine <=> Methyl aklanonate + S-Adenosyl-L-homocysteine (R06680)
- 13-Deoxycarminomycin + S-Adenosyl-L-methionine <=> 13-Deoxydaunorubicin + S-Adenosyl-L-homocysteine (R06687)
- Carminomycin + S-Adenosyl-L-methionine <=> Daunorubicin + S-Adenosyl-L-homocysteine (R06693)
- Tetracenomycin E + S-Adenosyl-L-methionine <=> Tetracenomycin A2 + S-Adenosyl-L-homocysteine (R06703)
- S-Adenosyl-L-methionine + Tetracenomycin B3 <=> S-Adenosyl-L-homocysteine + Tetracenomycin B2 (R06713)
- 4-Demethylpremithramycinone + S-Adenosyl-L-methionine <=> Premithramycinone + S-Adenosyl-L-homocysteine (R06715)
- Premithramycin A3' + S-Adenosyl-L-methionine <=> Premithramycin A3 + S-Adenosyl-L-homocysteine (R06719)
- Coumermic acid + 2 dTDP-5-dimethyl-L-lyxose + 2 S-Adenosyl-L-methionine <=> Coumermycin D + 2 dTDP + 2 S-Adenosyl-L-homocysteine (R06767)
- Demethyldecarbamoylnovobiocin + S-Adenosyl-L-methionine <=> Decarbamoylnovobiocin + S-Adenosyl-L-homocysteine (R06771)
- Novclobiocin 105 + S-Adenosyl-L-methionine <=> Novclobiocin 104 + S-Adenosyl-L-homocysteine (R06774)
- 5-[[(4,7-Dihydroxy-2-oxo-2H-1-benzopyran-3-yl)amino]carbonyl]-4-methyl-1H-pyrrole-3-carboxylate + 3-Amino-4,7-dihydroxycoumarin + ATP + 2 S-Adenosyl-L-methionine <=> Coumermic acid + AMP + Diphosphate + 2 S-Adenosyl-L-homocysteine (R06778)
- Genistein + S-Adenosyl-L-methionine <=> Prunetin + S-Adenosyl-L-homocysteine (R06794)
- Kaempferol + S-Adenosyl-L-methionine <=> Kaempferide + S-Adenosyl-L-homocysteine (R06807)
- Myricetin + S-Adenosyl-L-methionine <=> Laricitrin + S-Adenosyl-L-homocysteine (R06815)
- Laricitrin + S-Adenosyl-L-methionine <=> Syringetin + S-Adenosyl-L-homocysteine (R06816)
- Vitexin 2''-O-beta-L-rhamnoside + S-Adenosyl-L-methionine <=> Isoswertisin 2''-rhamnoside + S-Adenosyl-L-homocysteine (R06824)
- S-Adenosyl-L-methionine + N-Methylethanolamine phosphate <=> S-Adenosyl-L-homocysteine + Phosphodimethylethanolamine (R06868)
- S-Adenosyl-L-methionine + Phosphodimethylethanolamine <=> S-Adenosyl-L-homocysteine + Choline phosphate (R06869)
- S-Adenosyl-L-methionine + 27-O-Demethylrifamycin SV <=> S-Adenosyl-L-homocysteine + Rifamycin (R06998)
- S-Adenosyl-L-methionine + Adenine in rRNA <=> S-Adenosyl-L-homocysteine + rRNA containing N6-methyladenine (R07232)
- S-Adenosyl-L-methionine + rRNA <=> S-Adenosyl-L-homocysteine + rRNA containing N1-methylguanine (R07233)
- S-Adenosyl-L-methionine + rRNA <=> S-Adenosyl-L-homocysteine + rRNA containing N2-methylguanine (R07234)
- S-Adenosyl-L-methionine + gamma-Tocopherol <=> S-Adenosyl-L-homocysteine + alpha-Tocopherol (R07236)
- S-Adenosyl-L-methionine + Uroporphyrinogen III <=> S-Adenosyl-L-homocysteine + Precorrin 1 (R07237)
- S-Adenosyl-L-methionine + Precorrin 1 <=> S-Adenosyl-L-homocysteine + Precorrin 2 (R07238)
- S-Adenosyl-L-methionine + [Cytochrome c]-arginine <=> S-Adenosyl-L-homocysteine + [Cytochrome c]-N(omega)-methylarginine (R07239)
- S-Adenosyl-L-methionine + Isoeugenol <=> S-Adenosyl-L-homocysteine + Methylisoeugenol (R07240)
- S-Adenosyl-L-methionine + Palmatine + 2 NADPH <=> S-Adenosyl-L-homocysteine + Corydaline + 2 NADP+ (R07241)
- S-Adenosyl-L-methionine + Isoliquiritigenin <=> S-Adenosyl-L-homocysteine + 2'-O-Methylisoliquiritigenin (R07242)
- S-Adenosyl-L-methionine + Sarcosine <=> S-Adenosyl-L-homocysteine + N,N-Dimethylglycine (R07243)
- S-Adenosyl-L-methionine + N,N-Dimethylglycine <=> S-Adenosyl-L-homocysteine + Betaine (R07244)
- 9 Malonyl-CoA + 11 NADPH + 10 H+ + S-Adenosyl-L-methionine + Acyl-carrier protein <=> Dihydromonacolin L-[acyl-carrier protein] + 9 CoA + 9 CO2 + 11 NADP+ + S-Adenosyl-L-homocysteine + 6 H2O (R07251)
- S-Adenosyl-L-methionine + Catechol <=> S-Adenosyl-L-homocysteine + Guaiacol (R07330)
- S-Adenosyl-L-methionine + 7-Hydroxyisoflavone <=> S-Adenosyl-L-homocysteine + 7-Methoxyisoflavone (R07375)
- Cycloartenol + S-Adenosyl-L-methionine <=> 24-Methylidenecycloartanol + S-Adenosyl-L-homocysteine (R07481)
- 2-Methyl-6-phytylquinol + S-Adenosyl-L-methionine <=> 2,3-Dimethyl-5-phytylquinol + S-Adenosyl-L-homocysteine (R07501)
- delta-Tocopherol + S-Adenosyl-L-methionine <=> beta-Tocopherol + S-Adenosyl-L-homocysteine (R07504)
- 3,4-Dehydrorhodopin + S-Adenosyl-L-methionine <=> Anhydrorhodovibrin + S-Adenosyl-L-homocysteine (R07521)
- Hydroxyspirilloxanthin + S-Adenosyl-L-methionine <=> Spirilloxanthin + S-Adenosyl-L-homocysteine (R07524)
- 1-Hydroxy-1,2-dihydrolycopene + S-Adenosyl-L-methionine <=> 3,4-Dihydroanhydrorhodovibrin + S-Adenosyl-L-homocysteine (R07527)
- 3',4'-Dihydrorhodovibrin + S-Adenosyl-L-methionine <=> 3,4,3',4'-Tetrahydrospirilloxanthin + S-Adenosyl-L-homocysteine (R07529)
- Demethylspheroidene + S-Adenosyl-L-methionine <=> Spheroidene + S-Adenosyl-L-homocysteine (R07535)
- S-Adenosyl-L-methionine + 2,7,4'-Trihydroxyisoflavanone <=> S-Adenosyl-L-homocysteine + 2,7-Dihydroxy-4'-methoxyisoflavanone (R07722)
- Daidzein + S-Adenosyl-L-methionine <=> Isoformononetin + S-Adenosyl-L-homocysteine (R07724)
- (+)-6a-Hydroxymaackiain + S-Adenosyl-L-methionine <=> Pisatin + S-Adenosyl-L-homocysteine (R07750)
- Cobalt-precorrin 5B + S-Adenosyl-L-methionine <=> Cobalt-precorrin 6 + S-Adenosyl-L-homocysteine (R07773)
- Cobalt-dihydro-precorrin 6 + S-Adenosyl-L-methionine <=> Cobalt-precorrin 7 + S-Adenosyl-L-homocysteine + CO2 (R07774)
- Cobalt-precorrin 7 + S-Adenosyl-L-methionine <=> Cobalt-precorrin 8 + S-Adenosyl-L-homocysteine (R07775)
- S-Adenosyl-L-methionine + Xanthosine <=> S-Adenosyl-L-homocysteine + 7-Methylxanthosine (R07917)
- S-Adenosyl-L-methionine + 7-Methylxanthine <=> S-Adenosyl-L-homocysteine + Theobromine (R07919)
- S-Adenosyl-L-methionine + Theobromine <=> S-Adenosyl-L-homocysteine + Caffeine (R07920)
- S-Adenosyl-L-methionine + 1,7-Dimethylxanthine <=> S-Adenosyl-L-homocysteine + Caffeine (R07921)
- S-Adenosyl-L-methionine + 7-Methylxanthine <=> S-Adenosyl-L-homocysteine + 1,7-Dimethylxanthine (R07922)
- Juvenile hormone III acid + S-Adenosyl-L-methionine <=> Juvenile hormone III + S-Adenosyl-L-homocysteine (R08151)
- 6-Mercaptopurine + S-Adenosyl-L-methionine <=> 6-Methylmercaptopurine + S-Adenosyl-L-homocysteine (R08236)
- 6-Thioinosine-5'-monophosphate + S-Adenosyl-L-methionine <=> 6-Methylthiopurine 5'-monophosphate ribonucleotide + S-Adenosyl-L-homocysteine (R08239)
- 6-Thioguanosine monophosphate + S-Adenosyl-L-methionine <=> 6-Methylthioguanosine monophosphate + S-Adenosyl-L-homocysteine (R08246)
- Xanthine + 2 S-Adenosyl-L-methionine <=> Theophylline + 2 S-Adenosyl-L-homocysteine (R08410)
- Norgalanthamine + S-Adenosyl-L-methionine <=> Galanthamine + S-Adenosyl-L-homocysteine (R08441)
- Anhalonidine + S-Adenosyl-L-methionine <=> Anhalonine + S-Adenosyl-L-homocysteine (R08446)
- Isoandrocymbine + S-Adenosyl-L-methionine <=> O-Methylandrocymbine + S-Adenosyl-L-homocysteine (R08449)
- Floramultine + S-Adenosyl-L-methionine <=> Kreysigine + S-Adenosyl-L-homocysteine (R08455)
- D-Cathine + S-Adenosyl-L-methionine <=> (+)-(1S,2S)-Pseudoephedrine + S-Adenosyl-L-homocysteine (R08465)
- (-)-Norephedrine + S-Adenosyl-L-methionine <=> Ephedrine + S-Adenosyl-L-homocysteine (R08467)
- S-Adenosyl-L-methionine + Peptide 2-[3-carboxy-3-(methylammonio)propyl]-L-histidine <=> S-Adenosyl-L-homocysteine + Peptide 2-[3-carboxy-3-(dimethylammonio)propyl]-L-histidine (R08468)
- S-Adenosyl-L-methionine + Peptide 2-[3-carboxy-3-(dimethylammonio)propyl]-L-histidine <=> S-Adenosyl-L-homocysteine + Peptide diphthine (R08469)
- S-Adenosyl-L-methionine + N-Methylserotonin <=> S-Adenosyl-L-homocysteine + Bufotenine (R08537)
- S-Adenosyl-L-methionine + 5-Hydroxyxanthotoxin <=> S-Adenosyl-L-homocysteine + Isopimpinellin (R08538)
- S-Adenosyl-L-methionine + L-Tryptophan <=> S-Adenosyl-L-homocysteine + L-2-Methyltryptophan (R08547)
- 2-Polyprenyl-6-hydroxyphenol + S-Adenosyl-L-methionine <=> 2-Polyprenyl-6-methoxyphenol + S-Adenosyl-L-homocysteine (R08769)
- 3,4-Dihydroxy-5-polyprenylbenzoate + S-Adenosyl-L-methionine <=> 3-Methoxy-4-hydroxy-5-polyprenylbenzoate + S-Adenosyl-L-homocysteine (R08771)
- 2-Polyprenyl-3-methyl-5-hydroxy-6-methoxy-1,4-benzoquinone + S-Adenosyl-L-methionine <=> Ubiquinone + S-Adenosyl-L-homocysteine (R08781)
- (S)-Reticuline + S-Adenosyl-L-methionine <=> Laudanine + S-Adenosyl-L-homocysteine (R08787)
- (R)-Reticuline + S-Adenosyl-L-methionine <=> Laudanine + S-Adenosyl-L-homocysteine (R08788)
- S-Adenosyl-L-methionine + (S)-Canadine <=> S-Adenosyl-L-homocysteine + (S)-cis-N-Methylcanadine (R08789)
- (S)-Corytuberine + S-Adenosyl-L-methionine <=> Magnoflorine + S-Adenosyl-L-homocysteine (R08791)
- S-Adenosyl-L-methionine + (S)-6-O-Methylnorlaudanosoline <=> S-Adenosyl-L-homocysteine + 3'-Hydroxy-N-methyl-(S)-coclaurine (R08794)
- 1-(3,4-Dihydroxyphenyl)-1-decene-3,5-dione + S-Adenosyl-L-methionine <=> 1-Dehydro-[6]-gingerdione + S-Adenosyl-L-homocysteine (R08803)
- 1-(3,4-Dihydroxyphenyl)-5-hydroxy-3-decanone + S-Adenosyl-L-methionine <=> [6]-Gingerol + S-Adenosyl-L-homocysteine (R08804)
- dTDP-4-amino-2,3,4,6-tetradeoxy-D-glucose + 2 S-Adenosyl-L-methionine <=> dTDP-D-forosamine + 2 S-Adenosyl-L-homocysteine (R08932)
- S-Adenosyl-L-methionine + dTDP-4-oxo-2,6-dideoxy-D-allose <=> S-Adenosyl-L-homocysteine + dTDP-3-methyl-4-oxo-2,6-dideoxy-D-glucose (R08933)
- S-Adenosyl-L-methionine + TRIBOA-glucoside <=> S-Adenosyl-L-homocysteine + DIMBOA-glucoside (R08973)
- N1,N5,N10-Tri(hydroxyferuloyl) spermidine + S-Adenosyl-L-methionine <=> N1,N5-Di(hydroxyferuloyl)-N10-sinapoyl spermidine + S-Adenosyl-L-homocysteine (R08987)
- Bacteriochlorophyllide d + S-Adenosyl-L-methionine <=> Bacteriochlorophyllide c + S-Adenosyl-L-homocysteine (R09063)
- Diacylglycerylhomoserine + 3 S-Adenosyl-L-methionine <=> Diacylglyceryl-N,N,N-trimethylhomoserine + 3 S-Adenosyl-L-homocysteine (R09073)
- 1-Hydroxypyrene + S-Adenosyl-L-methionine <=> 1-Methoxypyrene + S-Adenosyl-L-homocysteine (R09177)
- S-Adenosyl-L-methionine + Pretetramid <=> S-Adenosyl-L-homocysteine + 6-Methylpretetramide (R09189)
- 4-Amino-anhydrotetracycline + 2 S-Adenosyl-L-methionine <=> Anhydrotetracycline + 2 S-Adenosyl-L-homocysteine (R09191)
- S-Adenosyl-L-methionine + Methaneselenol <=> S-Adenosyl-L-homocysteine + Dimethyl selenide (R09369)
- S-Adenosyl-L-methionine + Dimethyl selenide <=> S-Adenosyl-L-homocysteine + Trimethylselenonium (R09370)
- S-Adenosyl-L-methionine + Hydrogen selenide <=> S-Adenosyl-L-homocysteine + Methaneselenol (R09371)
- S-Adenosyl-L-methionine + Iodide + H+ <=> S-Adenosyl-L-homocysteine + Methyl iodide (R09523)
- S-Adenosyl-L-methionine + Malonyl-[acyl-carrier protein] <=> S-Adenosyl-L-homocysteine + Malonyl-[acp] methyl ester (R09543)
- 4'-O-Demethylrebeccamycin + S-Adenosyl-L-methionine <=> Rebeccamycin + S-Adenosyl-L-homocysteine (R09569)
- 2 S-Adenosyl-L-methionine + Tricetin <=> 2 S-Adenosyl-L-homocysteine + Tricin (R09611)
- S-Adenosyl-L-methionine + Tricetin <=> S-Adenosyl-L-homocysteine + 3'-O-Methyltricetin (R09612)
- S-Adenosyl-L-methionine + 3'-O-Methyltricetin <=> S-Adenosyl-L-homocysteine + Tricin (R09613)
